One subsystem of Nogales2020 - Genome-scale metabolic network of Pseudomonas putida (iJN1462) (BioModels BIOMD0000001093), a genome-scale metabolic model of Pseudomonas putida: 12 reactions and 20 genes.
The model assigns no subsystems; reactions are grouped by the KEGG pathway of their KEGG reaction, so a group may be only a fragment of its pathway.

- D-Glycerate 2-phosphate <-> H2O + Phosphoenolpyruvate in the cytosol. Enolase (EC 4.2.1.11), encoded by eno.
- ADP + H+ + Phosphoenolpyruvate -> ATP + Pyruvate in the cytosol. Pyruvate kinase (EC 2.7.1.40), encoded by pyk or pykA.
- D-Glycerate 2-phosphate <-> 3-Phospho-D-glycerate in the cytosol. Phosphoglycerate mutase (EC 5.4.2.1, 5.4.2.11, 5.4.2.12), encoded by gpmI.
- 3-Phospho-D-glycerate + ATP <-> 3-Phospho-D-glyceroyl phosphate + ADP in the cytosol. Phosphoglycerate kinase (EC 2.7.2.3), encoded by pgk.
- Glyceraldehyde 3-phosphate + NAD+ + Phosphate <-> 3-Phospho-D-glyceroyl phosphate + H+ + NADH in the cytosol. Glyceraldehyde-3-phosphate dehydrogenase (EC 1.2.1.12, 1.2.1.59), encoded by gapA or gapB.
- 3-Phospho-D-glyceroyl phosphate + H+ + NADPH <-> Glyceraldehyde 3-phosphate + NADP+ + Phosphate in the cytosol. Glyceraldehyde-3-phosphate dehydrogenase (NAD(P)+) (phosphorylating) (EC 1.2.1.13, 1.2.1.59), encoded by PP_0665 or PP_3443.
- Dihydroxyacetone phosphate <-> Glyceraldehyde 3-phosphate in the cytosol. Triose-phosphate isomerase (EC 5.3.1.1), encoded by tpiA.
- ATP + Oxaloacetate -> ADP + CO2 + Phosphoenolpyruvate in the cytosol. Phosphoenolpyruvate carboxykinase (EC 4.1.1.49), encoded by PP_0253.
- Ethanol + NAD+ <-> Acetaldehyde + H+ + NADH in the cytosol. Alcohol dehydrogenase (ethanol) (EC 1.1.1.71, 1.1.1.1), encoded by adhP or frmA.
- Acetaldehyde + H2O + NADP+ -> Acetate + 2 H+ + NADPH in the cytosol. Aldehyde dehydrogenase (acetaldehyde, NADP) (EC 1.2.1.4, 1.2.1.-, 1.2.1.5), encoded by yqhD.
- Acetate + ATP + CoA -> Acetyl-CoA + AMP + Diphosphate in the cytosol. Acetyl-CoA synthetase (EC 6.2.1.1), encoded by acsA-I or acsA-II or aacs.
- Acetaldehyde + H2O + NAD+ -> Acetate + 2 H+ + NADH in the cytosol. Aldehyde dehydrogenase (acetaldehyde, NAD) (EC 1.2.1.3, 1.2.1.5), encoded by PP_2589 or aldB-I or PP_2694.

Genes: acsA-I, acsA-II, aacs, eno, gapA, gapB, pgk, gpmI, PP_0253, pyk, pykA, tpiA, yqhD, PP_0665, PP_3443, adhP, frmA, PP_2589, aldB-I, PP_2694

Subsystem: Glycolysis / Gluconeogenesis